dolichyl N-acetyl-alpha-D-glucosaminyl phosphate 3-beta-D-2,3-diacetamido-2,3-dideoxy-beta-D-glucuronosyltransferase
EC 2.4.1.335
Class: Transferases > Glycosyltransferases > Hexosyltransferases
Systematic name: UDP-2,3-diacetamido-2,3-dideoxy-alpha-D-glucuronate:dolichyl N-acetyl-alpha-D-glucosaminyl-phosphate 3-beta-D-2,3-diacetamido-2,3-dideoxy-beta-D-glucuronosyltransferase
Also called: AglC; UDP-Glc-2,3-diNAcA glycosyltransferase

Reaction
UDP-2,3-diacetamido-2,3-dideoxy-alpha-D-glucuronate + an archaeal dolichyl N-acetyl-alpha-D-glucosaminyl phosphate = UDP + an archaeal dolichyl 3-O-(2,3-diacetamido-2,3-dideoxy-beta-D-glucuronsyl)-N-acetyl-alpha-D-glucosaminyl phosphate

Reactions in KEGG
UDP-2,3-diacetamido-2,3-dideoxy-alpha-D-glucuronate + Archaeal dolichyl N-acetyl-alpha-D-glucosaminyl phosphate <=> UDP + Archaeal dolichyl 3-O-(2,3-diacetamido-2,3-dideoxy-beta-D-glucuronsyl)-N-acetyl-alpha-D-glucosaminyl phosphate (R11224)

Substrates
UDP-2,3-diacetamido-2,3-dideoxy-alpha-D-glucuronate; archaeal dolichyl N-acetyl-alpha-D-glucosaminyl phosphate

Products
UDP; archaeal dolichyl 3-O-(2,3-diacetamido-2,3-dideoxy-beta-D-glucuronsyl)-N-acetyl-alpha-D-glucosaminyl phosphate

Comment
The enzyme, characterized from the methanogenic archaeon Methanococcus voltae, participates in the N-glycosylation of proteins. Dolichol used by archaea is different from that used by eukaryotes. It is much shorter (C55-C60), it is alpha,omega-saturated and it may have additional unsaturated positions in the chain.

Orthologs
dolichyl N-acetyl-alpha-D-glucosaminyl phosphate 3-beta-D-2,3-diacetamido-2,3-dideoxy-beta-D-glucuronosyltransferase (aglC, K21305)

History
EC 2.4.1.335 created 2015

References
Larkin A et al. Biochemical evidence for an alternate pathway in N-linked glycoprotein biosynthesis. Nat Chem Biol 9:367-73 (2013) PMID:23624439
